Protoheme degradation: steps and enzymes across species

Class: Porphyrin-containing compound metabolism. Curated in 6 organisms.

Members:
- Biliverdin reductase A (EC 1.3.1.24), 3 proteins: (4Z,15Z)-bilirubin IXalpha + NAD(+) = biliverdin IXalpha + NADH + H(+); (4Z,15Z)-bilirubin IXalpha + NADP(+) = biliverdin IXalpha + NADPH + H(+)
- Bilirubin reductase (EC 1.3.-.-), 3 proteins: urobilinogen + 4 A = (4Z,15Z)-bilirubin IXalpha + 4 AH2; urobilinogen + 2 A = (4Z,15Z)-mesobilirubin IXalpha + 2 AH2
- Flavodoxin-like domain-containing protein BilS, 2 proteins
